BARD1: innate immunity interactions
Curated in InnateDB. Organism: Homo sapiens.

BARD1 interacts with CCDC136 (physical association). two hybrid, PMID 25416956
BARD1 interacts with CEP70 (physical association). two hybrid, PMID 25416956
BARD1 interacts with ELAVL1 (physical association; BARD1 rna). anti bait coimmunoprecipitation, epithelial cell, cervical cancer cell line, PMID 19322201
BARD1 interacts with EXOC5 (physical association). two hybrid, PMID 25416956
BARD1 interacts with FAM9B (physical association). two hybrid, PMID 25416956
BARD1 interacts with GOLGA2 (physical association). two hybrid, PMID 25416956
BARD1 interacts with KRT40 (physical association). two hybrid, PMID 25416956
BARD1 interacts with LDOC1 (physical association). two hybrid, PMID 25416956
BARD1 interacts with SPAG5 (physical association). two hybrid, PMID 25416956
BARD1 interacts with TRAF1 (physical association). two hybrid, PMID 25416956
Complex of 5 interactors (physical association). anti tag coimmunoprecipitation, embryonic kidney cell line, PMID 14636569
Complex of 5 interactors (physical association). enzymatic study, PMID 14636569
Complex of 7 interactors (physical association). anti tag coimmunoprecipitation, embryonic kidney cell line, PMID 14636569
IKBKAP interacts with BARD1 (physical association). two hybrid, PMID 15383276